Compound: N-Acetyl-beta-D-glucosaminyl-1,3-beta-D-galactosyl-1,3-(N-acetyl-beta-D-glucosaminyl-1,6)-N-acetyl-D-galactosaminyl-R
KEGG compound C04930

Properties:
  Formula: C30H50N3O21R

Reactions:
  UDP-N-acetyl-alpha-D-glucosamine + beta-D-Galactosyl-1,3-(N-acetyl-beta-D-glucosaminyl-1,6)-N-acetyl-D-galactosaminyl-R <=> UDP + N-Acetyl-beta-D-glucosaminyl-1,3-beta-D-galactosyl-1,3-(N-acetyl-beta-D-glucosaminyl-1,6)-N-acetyl-D-galactosaminyl-R (R04636, EC 2.4.1.146)

Comment:
  Generic compound in reaction hierarchy

Cross-references:
  PubChem: 7474
  ChEBI: 17581
